Complex: Ubiquitin E3 ligase (FBXO18, SKP1A, CUL1, RBX1)
Species: Homo sapiens
Database: CORUM
Description: Ubiquitin E3 ligases covalently attach ubiquitin to a lysine residue on a target protein. Polyubiquitination marks proteins for degradation by the proteasome. hFBH1 is the first F-box protein implicated in nucleic acid metabolism.
Synonyms: SCFhFBH1 complex
Functions: ubiquitin-dependent protein catabolic process; DNA duplex unwinding
Cell line: HEK293 cells
Purification: anti tag coimmunoprecipitation
Reference: PMID 11956208

Subunits (4):
- RBX1 (ring-box 1): E3 ubiquitin-protein ligase RBX1
- FBH1 (F-box DNA helicase 1): F-box DNA helicase 1
- CUL1 (cullin 1): Cullin-1
- SKP1 (S-phase kinase associated protein 1): S-phase kinase-associated protein 1
